Aliphatic-Amines (cpd22327) in ModelSEED biochemistry

formula CH5NR, charge 1; SMILES *C[NH3+]

Synonyms: RCH(2)NH(2)

MetaCyc Aliphatic-Amines

Consumed in:
- H2O + Aliphatic-Amines + Cytochromes-C550-Ox <=> NH3 + 2 H+ + Aldehydes + Cytochromes-C550-Red (rxn19151, EC 1.4.2.-)
- H2O + O2 + Aliphatic-Amines <=> NH3 + H2O2 + Aldehydes (rxn19154, EC 1.4.3.21)
- H2O + Aliphatic-Amines + 2 Cytochromes-C550-Ox <=> NH3 + 2 H+ + Aldehydes + 2 Cytochromes-C550-Red (rxn57525)